Bleomycin (part 4 of 4)
Mus musculus, Comparative Toxicogenomics Database, MeSH D001761

- 5-hydroxydecanoic acid inhibits the reaction [baicalein inhibits the reaction [Bleomycin results in increased negative regulation of mitochondrial membrane potential]], in Lung, Epithelial Cells, Cell Line (PMID 37783230)
- 5-hydroxydecanoic acid inhibits the reaction [Diazoxide inhibits the reaction [Bleomycin results in increased negative regulation of mitochondrial membrane potential]], in Lung, Epithelial Cells, Cell Line (PMID 37783230)
- baicalein inhibits the reaction [Bleomycin results in increased negative regulation of mitochondrial membrane potential], in Lung, Epithelial Cells, Cell Line (PMID 37783230)
- Bleomycin results in increased negative regulation of mitochondrial membrane potential, in Lung, Epithelial Cells, Cell Line (PMID 37783230)
- Diazoxide inhibits the reaction [Bleomycin results in increased negative regulation of mitochondrial membrane potential], in Lung, Epithelial Cells, Cell Line (PMID 37783230)
- [Berberine results in increased negative regulation of response to drug] which results in decreased susceptibility to Bleomycin, in Lung (PMID 29408570)
- [Prednisone results in increased negative regulation of response to drug] which results in decreased susceptibility to Bleomycin, in Lung (PMID 29408570)
- [Rosiglitazone results in increased negative regulation of response to drug] which results in decreased susceptibility to Bleomycin, in Lung (PMID 29408570)
- Bleomycin affects nitric oxide metabolic process, in Lung (PMID 28850077)
- [Bleomycin affects nitric oxide metabolic process] which results in increased abundance of Nitric Oxide, in Lung (PMID 28850077)
- Oils, Volatile inhibits the reaction [[Bleomycin affects nitric oxide metabolic process] which results in increased abundance of Nitric Oxide], in Lung (PMID 28850077)
- [TNF protein affects the susceptibility to Bleomycin] which affects phospholipid metabolic process, in Lung (PMID 33647319)
- [[TNF protein affects the susceptibility to Bleomycin] which affects phospholipid metabolic process] which affects the abundance of Phospholipids, in Lung (PMID 33647319)
- Bleomycin results in increased plasmacytoid dendritic cell chemotaxis, in Lung, Dendritic Cells (PMID 29720568)
- Bleomycin results in increased plasmacytoid dendritic cell chemotaxis, in Mediastinum, Lymph Nodes, Dendritic Cells (PMID 29720568)
- 5-hydroxydecanoic acid inhibits the reaction [baicalein inhibits the reaction [Bleomycin results in increased positive regulation of apoptotic process]], in Lung, Epithelial Cells, Cell Line (PMID 37783230)
- 5-hydroxydecanoic acid inhibits the reaction [Diazoxide inhibits the reaction [Bleomycin results in increased positive regulation of apoptotic process]], in Lung, Epithelial Cells, Cell Line (PMID 37783230)
- baicalein inhibits the reaction [Bleomycin results in increased positive regulation of apoptotic process], in Lung, Epithelial Cells, Cell Line (PMID 37783230)
- Bleomycin results in increased positive regulation of apoptotic process, in Testis, Germ Cells (PMID 29733421)
- Bleomycin results in increased positive regulation of apoptotic process, in Lung, Epithelial Cells, Cell Line (PMID 37783230)
- Diazoxide inhibits the reaction [Bleomycin results in increased positive regulation of apoptotic process], in Lung, Epithelial Cells, Cell Line (PMID 37783230)
- Bleomycin results in increased positive regulation of arginase activity, in Lung (PMID 32032644)
- honokiol inhibits the reaction [Bleomycin results in increased positive regulation of arginase activity], in Lung (PMID 32032644)
- Bleomycin results in increased positive regulation of autophagy, in Lung (PMID 31302203)
- Soot inhibits the reaction [Bleomycin results in increased positive regulation of autophagy], in Lung (PMID 31302203)
- Bleomycin affects positive regulation of cell population proliferation, in Lung, Fibroblasts, Cell Line (PMID 23570914)
- caffeic acid phenethyl ester inhibits the reaction [Bleomycin affects positive regulation of cell population proliferation], in Lung, Fibroblasts, Cell Line (PMID 23570914)
- NFE2L2 protein affects the reaction [caffeic acid phenethyl ester inhibits the reaction [Bleomycin affects positive regulation of cell population proliferation]], in Lung, Fibroblasts, Cell Line (PMID 23570914)
- Bleomycin results in increased positive regulation of cell size, in Lung, Epithelial Cells (PMID 25071917)
- Soot promotes the reaction [Bleomycin results in increased positive regulation of cell size], in Lung, Epithelial Cells (PMID 25071917)
- 2-chloro-5-nitrobenzanilide inhibits the reaction [Berberine inhibits the reaction [Bleomycin results in increased positive regulation of collagen biosynthetic process]], in Lung (PMID 29408570)
- 2-((dimethylamino)methyl)-9-hydroxythieno(2,3-c)isoquinolin-5(4H)-one inhibits the reaction [Bleomycin results in increased positive regulation of collagen biosynthetic process], in Lung (PMID 27704718)
- (3R)-((2,3-dihydro-5-methyl-3-((4-morpholinyl)methyl)pyrrolo-(1,2,3-de)-1,4-benzoxazin-6-yl)(1-naphthalenyl))methanone inhibits the reaction [Bleomycin results in increased positive regulation of collagen biosynthetic process], in Skin (PMID 27228633)
- Berberine inhibits the reaction [Bleomycin results in increased positive regulation of collagen biosynthetic process], in Lung (PMID 29408570)
- Bleomycin affects positive regulation of collagen biosynthetic process, in Lung (PMID 23570914)
- Bleomycin affects positive regulation of collagen biosynthetic process, in Lung, Fibroblasts, Cell Line (PMID 23570914)
- Bleomycin promotes the reaction [Tobacco Smoke Pollution results in increased positive regulation of collagen biosynthetic process], in Lung (PMID 30572104)
- Bleomycin results in increased positive regulation of collagen biosynthetic process, in Lung (PMID 26345256, 27153807, 27704718)
- Bleomycin results in increased positive regulation of collagen biosynthetic process, in Skin (PMID 25707573, 27228633, 30033591)
- [Bleomycin results in increased positive regulation of collagen biosynthetic process] which results in increased abundance of Hydroxyproline, in Lung (PMID 27153807)
- Cannabidiol analog inhibits the reaction [Bleomycin results in increased positive regulation of collagen biosynthetic process], in Skin (PMID 30033591, 30825431)
- honokiol inhibits the reaction [Bleomycin results in increased positive regulation of collagen biosynthetic process], in Lung (PMID 32032644)
- lenabasum inhibits the reaction [Bleomycin results in increased positive regulation of collagen biosynthetic process], in Lung (PMID 27153807)
- lenabasum inhibits the reaction [Bleomycin results in increased positive regulation of collagen biosynthetic process], in Skin (PMID 30825431)
- lenabasum inhibits the reaction [[Bleomycin results in increased positive regulation of collagen biosynthetic process] which results in increased abundance of Hydroxyproline], in Lung (PMID 27153807)
- Prednisone inhibits the reaction [Bleomycin results in increased positive regulation of collagen biosynthetic process], in Lung (PMID 29408570)
- Resveratrol inhibits the reaction [Bleomycin results in increased positive regulation of collagen biosynthetic process], in Skin (PMID 25707573)
- Rosiglitazone inhibits the reaction [Bleomycin results in increased positive regulation of collagen biosynthetic process], in Skin (PMID 30033591)
- Soot promotes the reaction [Bleomycin results in increased positive regulation of collagen biosynthetic process], in Lung (PMID 31302203)
- Tobacco Smoke Pollution promotes the reaction [Bleomycin results in increased positive regulation of collagen biosynthetic process], in Lung (PMID 30572104)
- Bleomycin results in increased positive regulation of collagen fibril organization, in Skin, Blood Vessels (PMID 30825431)
- Cannabidiol analog inhibits the reaction [Bleomycin results in increased positive regulation of collagen fibril organization], in Skin, Blood Vessels (PMID 30825431)
- lenabasum inhibits the reaction [Bleomycin results in increased positive regulation of collagen fibril organization], in Skin, Blood Vessels (PMID 30825431)
- Bleomycin results in increased positive regulation of epithelial to mesenchymal transition, in Lung (PMID 32032644)
- honokiol inhibits the reaction [Bleomycin results in increased positive regulation of epithelial to mesenchymal transition], in Lung (PMID 32032644)
- Bleomycin affects positive regulation of ERK1 and ERK2 cascade, in Lung, Fibroblasts, Cell Line (PMID 23570914)
- Bleomycin results in increased positive regulation of ERK1 and ERK2 cascade, in Skin (PMID 30033591)
- Cannabidiol analog inhibits the reaction [[Bleomycin results in increased positive regulation of ERK1 and ERK2 cascade] which results in increased expression of ACTA2 protein], in Skin (PMID 30033591)
- Rosiglitazone inhibits the reaction [Bleomycin results in increased positive regulation of ERK1 and ERK2 cascade], in Skin (PMID 30033591)
- U 0126 inhibits the reaction [Bleomycin affects positive regulation of ERK1 and ERK2 cascade], in Lung, Fibroblasts, Cell Line (PMID 23570914)
- Bleomycin results in increased positive regulation of exosomal secretion, in Lung (PMID 34460027)
- Bleomycin affects positive regulation of inflammatory response, in Lung, Leukocytes (PMID 32828905)
- Bleomycin results in increased positive regulation of inflammatory response, in Lung (PMID 27153807)
- (3R)-((2,3-dihydro-5-methyl-3-((4-morpholinyl)methyl)pyrrolo-(1,2,3-de)-1,4-benzoxazin-6-yl)(1-naphthalenyl))methanone inhibits the reaction [Bleomycin results in increased positive regulation of leukocyte chemotaxis], in Skin (PMID 27228633)
- Bleomycin results in increased positive regulation of leukocyte chemotaxis, in Skin (PMID 27228633)
- 2-((dimethylamino)methyl)-9-hydroxythieno(2,3-c)isoquinolin-5(4H)-one inhibits the reaction [Bleomycin results in increased positive regulation of lung goblet cell differentiation], in Lung, Epithelium (PMID 27704718)
- Bleomycin results in increased positive regulation of lung goblet cell differentiation, in Lung, Epithelium (PMID 27704718)
- 3-aminobenzamide inhibits the reaction [Bleomycin results in increased positive regulation of lymphocyte chemotaxis], in Lung (PMID 26600069)
- Bleomycin results in increased positive regulation of lymphocyte chemotaxis, in Lung (PMID 26600069)
- Bleomycin results in increased positive regulation of lymphocyte chemotaxis, in Lung, Lymphocytes (PMID 32032644)
- honokiol inhibits the reaction [Bleomycin results in increased positive regulation of lymphocyte chemotaxis], in Lung, Lymphocytes (PMID 32032644)
- N-(oxo-5,6-dihydrophenanthridin-2-yl)-N,N-dimethylacetamide hydrochloride inhibits the reaction [Bleomycin results in increased positive regulation of lymphocyte chemotaxis], in Lung (PMID 26600069)
- TRPM2 gene mutant form inhibits the reaction [Bleomycin results in increased positive regulation of lymphocyte chemotaxis], in Lung (PMID 26600069)
- [SLCO2A1 gene mutant form results in increased susceptibility to Bleomycin] which results in increased positive regulation of lymphocyte migration, in Lung (PMID 32828905)
- Bleomycin results in increased positive regulation of macrophage activation, in Skin, Macrophages (PMID 30033591)
- Cannabidiol analog inhibits the reaction [Bleomycin results in increased positive regulation of macrophage activation], in Skin, Macrophages (PMID 30033591)
- Rosiglitazone inhibits the reaction [Bleomycin results in increased positive regulation of macrophage activation], in Skin, Macrophages (PMID 30033591)
- 3-aminobenzamide inhibits the reaction [Bleomycin results in increased positive regulation of macrophage chemotaxis], in Lung (PMID 26600069)
- Bleomycin results in increased positive regulation of macrophage chemotaxis, in Lung, Macrophages (PMID 25071917)
- Bleomycin results in increased positive regulation of macrophage chemotaxis, in Lung (PMID 26600069)
- N-(oxo-5,6-dihydrophenanthridin-2-yl)-N,N-dimethylacetamide hydrochloride inhibits the reaction [Bleomycin results in increased positive regulation of macrophage chemotaxis], in Lung (PMID 26600069)
- Soot promotes the reaction [Bleomycin results in increased positive regulation of macrophage chemotaxis], in Lung, Macrophages (PMID 25071917)
- TRPM2 gene mutant form inhibits the reaction [Bleomycin results in increased positive regulation of macrophage chemotaxis], in Lung (PMID 26600069)
- Bleomycin results in increased positive regulation of mast cell degranulation, in Skin, Mast Cells (PMID 30033591)
- Cannabidiol analog inhibits the reaction [Bleomycin results in increased positive regulation of mast cell degranulation], in Skin, Mast Cells (PMID 30033591)
- Bleomycin results in increased positive regulation of monocyte extravasation, in Lung, Monocytes (PMID 32032644)
- honokiol inhibits the reaction [Bleomycin results in increased positive regulation of monocyte extravasation], in Lung, Monocytes (PMID 32032644)
- Bleomycin results in increased positive regulation of myeloid dendritic cell chemotaxis, in Lung, Dendritic Cells (PMID 29720568)
- Bleomycin results in increased positive regulation of myofibroblast differentiation, in Skin (PMID 30033591)
- [Bleomycin results in increased positive regulation of myofibroblast differentiation] which results in increased expression of ACTA2 protein, in Skin (PMID 30033591)
- Cannabidiol analog inhibits the reaction [Bleomycin results in increased positive regulation of myofibroblast differentiation], in Skin (PMID 30033591)
- Cannabidiol analog inhibits the reaction [[Bleomycin results in increased positive regulation of myofibroblast differentiation] which results in increased expression of ACTA2 protein], in Skin (PMID 30033591)
- Rosiglitazone inhibits the reaction [Bleomycin results in increased positive regulation of myofibroblast differentiation], in Skin (PMID 30033591)
- Rosiglitazone inhibits the reaction [[Bleomycin results in increased positive regulation of myofibroblast differentiation] which results in increased expression of ACTA2 protein], in Skin (PMID 30033591)
- Bleomycin results in increased positive regulation of NAD+ ADP-ribosyltransferase activity, in Lung, Microvessels, Endothelial Cells, Cells, Cultured (PMID 12006805)
- [Bleomycin results in increased positive regulation of NAD+ ADP-ribosyltransferase activity] which results in increased abundance of Poly Adenosine Diphosphate Ribose, in Macrophages, Cell Line, Tumor (PMID 12006805)
- NAD inhibits the reaction [N-(oxo-5,6-dihydrophenanthridin-2-yl)-N,N-dimethylacetamide hydrochloride inhibits the reaction [Bleomycin results in increased positive regulation of NAD+ ADP-ribosyltransferase activity]], in Lung, Microvessels, Endothelial Cells, Cells, Cultured (PMID 12006805)
- NAD inhibits the reaction [N-(oxo-5,6-dihydrophenanthridin-2-yl)-N,N-dimethylacetamide hydrochloride inhibits the reaction [[Bleomycin results in increased positive regulation of NAD+ ADP-ribosyltransferase activity] which results in increased abundance of Poly Adenosine Diphosphate Ribose]], in Macrophages, Cell Line, Tumor (PMID 12006805)
- N-(oxo-5,6-dihydrophenanthridin-2-yl)-N,N-dimethylacetamide hydrochloride inhibits the reaction [Bleomycin results in increased positive regulation of NAD+ ADP-ribosyltransferase activity], in Lung, Microvessels, Endothelial Cells, Cells, Cultured (PMID 12006805)
- N-(oxo-5,6-dihydrophenanthridin-2-yl)-N,N-dimethylacetamide hydrochloride inhibits the reaction [[Bleomycin results in increased positive regulation of NAD+ ADP-ribosyltransferase activity] which results in increased abundance of Poly Adenosine Diphosphate Ribose], in Lung, Microvessels, Endothelial Cells, Cells, Cultured (PMID 12006805)
- 3-aminobenzamide inhibits the reaction [Bleomycin results in increased positive regulation of neutrophil extravasation], in Lung (PMID 26600069)
- Bleomycin results in increased positive regulation of neutrophil extravasation, in Lung, Neutrophils (PMID 25071917, 32032644)
- Bleomycin results in increased positive regulation of neutrophil extravasation, in Lung (PMID 26600069)
- honokiol inhibits the reaction [Bleomycin results in increased positive regulation of neutrophil extravasation], in Lung, Neutrophils (PMID 32032644)
- N-(oxo-5,6-dihydrophenanthridin-2-yl)-N,N-dimethylacetamide hydrochloride inhibits the reaction [Bleomycin results in increased positive regulation of neutrophil extravasation], in Lung (PMID 26600069)
- Soot promotes the reaction [Bleomycin results in increased positive regulation of neutrophil extravasation], in Lung, Neutrophils (PMID 25071917)
- TRPM2 gene mutant form inhibits the reaction [Bleomycin results in increased positive regulation of neutrophil extravasation], in Lung (PMID 26600069)
- Bleomycin promotes the reaction [Tobacco Smoke Pollution results in increased positive regulation of pathway-restricted SMAD protein phosphorylation], in Lung (PMID 30572104)
- Bleomycin results in increased positive regulation of pathway-restricted SMAD protein phosphorylation, in Lung (PMID 27153807, 30572104)
- lenabasum inhibits the reaction [Bleomycin results in increased positive regulation of pathway-restricted SMAD protein phosphorylation], in Lung (PMID 27153807)
- Tobacco Smoke Pollution promotes the reaction [Bleomycin results in increased positive regulation of pathway-restricted SMAD protein phosphorylation], in Lung (PMID 30572104)
- Bleomycin results in increased positive regulation of protein secretion, in Lung (PMID 26600069, 32032644)
- honokiol inhibits the reaction [Bleomycin results in increased positive regulation of protein secretion], in Lung (PMID 32032644)
- TRPM2 gene mutant form inhibits the reaction [Bleomycin results in increased positive regulation of protein secretion], in Lung (PMID 26600069)
- Bleomycin results in increased positive regulation of protein serine/threonine kinase activity, in Lung (PMID 31302203)
- Soot inhibits the reaction [Bleomycin results in increased positive regulation of protein serine/threonine kinase activity], in Lung (PMID 31302203)
- 5-hydroxydecanoic acid inhibits the reaction [baicalein inhibits the reaction [Bleomycin results in increased positive regulation of reactive oxygen species biosynthetic process]], in Lung, Epithelial Cells, Cell Line (PMID 37783230)
- baicalein inhibits the reaction [Bleomycin results in increased positive regulation of reactive oxygen species biosynthetic process], in Lung, Epithelial Cells, Cell Line (PMID 37783230)
- Bleomycin results in increased positive regulation of reactive oxygen species biosynthetic process, in Lung, Epithelial Cells, Cell Line (PMID 37783230)
- Bleomycin affects positive regulation of reactive oxygen species metabolic process, in Lung, Fibroblasts, Cell Line (PMID 23570914)
- caffeic acid phenethyl ester inhibits the reaction [Bleomycin affects positive regulation of reactive oxygen species metabolic process], in Lung, Fibroblasts, Cell Line (PMID 23570914)
- NFE2L2 protein affects the reaction [caffeic acid phenethyl ester inhibits the reaction [Bleomycin affects positive regulation of reactive oxygen species metabolic process]], in Lung, Fibroblasts, Cell Line (PMID 23570914)
- U 0126 inhibits the reaction [Bleomycin affects positive regulation of reactive oxygen species metabolic process], in Lung, Fibroblasts, Cell Line (PMID 23570914)
- Bleomycin results in increased positive regulation of SMAD protein signal transduction, in Lung (PMID 32032644)
- honokiol inhibits the reaction [Bleomycin results in increased positive regulation of SMAD protein signal transduction], in Lung (PMID 32032644)
- Bleomycin results in increased positive regulation of T cell extravasation, in Skin, T-Lymphocytes (PMID 30033591)
- Cannabidiol analog inhibits the reaction [Bleomycin results in increased positive regulation of T cell extravasation], in Skin, T-Lymphocytes (PMID 30033591)
- Rosiglitazone inhibits the reaction [Bleomycin results in increased positive regulation of T cell extravasation], in Skin, T-Lymphocytes (PMID 30033591)
- Bleomycin results in increased positive regulation of transforming growth factor beta receptor signaling pathway, in Lung (PMID 32032644)
- honokiol inhibits the reaction [Bleomycin results in increased positive regulation of transforming growth factor beta receptor signaling pathway], in Lung (PMID 32032644)
- Bleomycin results in increased protein modification process, in Lung (PMID 28434932)
- CCL12 protein affects the reaction [Bleomycin results in increased protein modification process], in Lung (PMID 28434932)
- Dinoprostone inhibits the reaction [Bleomycin results in increased protein modification process], in Lung (PMID 28434932)
- HIF1A protein affects the reaction [Bleomycin results in increased protein modification process], in Lung (PMID 28434932)
- MMP3 protein affects the reaction [Bleomycin results in increased protein modification process], in Lung (PMID 28434932)
- Bleomycin results in increased protein nitrosylation, in Lung (PMID 26526764)
- [Bleomycin results in increased protein nitrosylation] which results in increased metabolism of SFTPD protein, in Lung (PMID 26526764)
- N-((3-(aminomethyl)phenyl)methyl)ethanimidamide inhibits the reaction [Bleomycin results in increased protein nitrosylation], in Lung (PMID 26526764)
- N-((3-(aminomethyl)phenyl)methyl)ethanimidamide inhibits the reaction [[Bleomycin results in increased protein nitrosylation] which results in increased metabolism of SFTPD protein], in Lung (PMID 26526764)
- Bleomycin results in increased protein oxidation, in Lung (PMID 34153405)
- [Bleomycin results in increased protein oxidation] which results in increased abundance of Hydroxyproline, in Lung (PMID 34153405)
- icaritin inhibits the reaction [[Bleomycin results in increased protein oxidation] which results in increased abundance of Hydroxyproline], in Lung (PMID 34153405)
- 2-((dimethylamino)methyl)-9-hydroxythieno(2,3-c)isoquinolin-5(4H)-one inhibits the reaction [Bleomycin results in increased protein poly-ADP-ribosylation], in Lung (PMID 27704718)
- Bleomycin results in increased protein poly-ADP-ribosylation, in Lung (PMID 27704718)
- Bleomycin inhibits the reaction [[Azacitidine affects reactive oxygen species metabolic process] which results in increased abundance of Superoxides], in Hematopoietic Stem Cells (PMID 32278510)
- Bleomycin inhibits the reaction [[[Azacitidine affects reactive oxygen species metabolic process] which results in increased superoxide anion generation] which results in increased abundance of Superoxides], in Hematopoietic Stem Cells (PMID 32278510)
- Bleomycin results in increased response to oxidative stress, in Lung (PMID 23570914)
- Bleomycin results in increased response to oxidative stress, in Lung, Fibroblasts, Cell Line (PMID 23570914)
- NFE2L2 protein affects the reaction [Bleomycin affects response to oxidative stress], in Lung (PMID 23570914)
- [Tobacco Smoke Pollution results in increased response to xenobiotic stimulus] which results in increased susceptibility to Bleomycin, in Lung (PMID 30572104)
- Bleomycin results in increased RNA methylation, in Lung (PMID 37742376)
- Bleomycin results in increased skin morphogenesis, in Dermis (PMID 30033591)
- Cannabidiol analog inhibits the reaction [Bleomycin results in increased skin morphogenesis], in Dermis (PMID 30033591)
- iodopravadoline inhibits the reaction [Cannabidiol analog inhibits the reaction [Bleomycin results in increased skin morphogenesis]], in Dermis (PMID 30033591)
- Rosiglitazone inhibits the reaction [Bleomycin results in increased skin morphogenesis], in Dermis (PMID 30033591)
- Bleomycin results in decreased spermatogenesis, in Semen, Spermatocytes (PMID 34818114)
- Bleomycin results in decreased spermatogenesis, in Seminiferous Tubules, Spermatogonia (PMID 34818114)
- Bleomycin results in decreased spermatogenesis, in Seminiferous Tubules, Spermatocytes (PMID 34818114)
- Bleomycin results in decreased spermatogenesis, in Seminiferous Tubules, Spermatids (PMID 34818114)
- Bleomycin results in decreased spermatogenesis, in Seminiferous Tubules, Sertoli Cells (PMID 34818114)
- thymoquinone affects the reaction [Bleomycin results in decreased spermatogenesis], in Semen, Spermatocytes (PMID 34818114)
- thymoquinone inhibits the reaction [Bleomycin results in decreased spermatogenesis], in Spermatocytes (PMID 34818114)
- thymoquinone inhibits the reaction [Bleomycin results in decreased spermatogenesis], in Seminiferous Tubules, Spermatogonia (PMID 34818114)
- thymoquinone inhibits the reaction [Bleomycin results in decreased spermatogenesis], in Seminiferous Tubules, Spermatocytes (PMID 34818114)
- thymoquinone inhibits the reaction [Bleomycin results in decreased spermatogenesis], in Seminiferous Tubules, Spermatids (PMID 34818114)
- thymoquinone inhibits the reaction [Bleomycin results in decreased spermatogenesis], in Seminiferous Tubules, Sertoli Cells (PMID 34818114)
- Bleomycin results in decreased sperm motility, in Epididymis, Spermatocytes (PMID 34818114)
- thymoquinone affects the reaction [Bleomycin results in decreased sperm motility], in Epididymis, Spermatocytes (PMID 34818114)
- Bleomycin results in decreased superoxide dismutase activity, in Lung (PMID 28850077)
- Oils, Volatile inhibits the reaction [Bleomycin results in decreased superoxide dismutase activity], in Lung (PMID 28850077)
- Bleomycin affects testosterone biosynthetic process, in Serum (PMID 34818114)
- [Bleomycin affects testosterone biosynthetic process] which results in decreased abundance of Testosterone, in Serum (PMID 34818114)
- thymoquinone inhibits the reaction [[Bleomycin affects testosterone biosynthetic process] which results in decreased abundance of Testosterone], in Serum (PMID 34818114)
- Bleomycin results in decreased tissue homeostasis, in Subcutaneous Fat (PMID 30825431)
- Cannabidiol analog inhibits the reaction [Bleomycin results in decreased tissue homeostasis], in Subcutaneous Fat (PMID 30825431)
- lenabasum inhibits the reaction [Bleomycin results in decreased tissue homeostasis], in Subcutaneous Fat (PMID 30825431)
- [Bleomycin results in increased expression of [JUN protein binds to FOS protein]] which results in increased transcription factor AP-1 complex, in Lung (PMID 37399107)
